Reaction: 2,7-Dihydroxy-4'-methoxyisoflavanone <-> H2O + Formononetin (SABIO-RK)
Pathways: Isoflavonoid biosynthesis
KEGG Reaction: R07723
MetaNetX Reaction: MNXR111316
MetaCyc Reaction: RXN-3625

Glycine max: 2-hydroxyisoflavanone dehydratase (EC 4.2.1.105), HIDH (Q5NUF3). Source: Molecular and biochemical characterization of 2-hydroxyisoflavanone dehydratase. Involvement of carboxylesterase-like proteins in leguminous isoflavone biosynthesis (PMID 15734910).
  - 2,7-Dihydroxy-4'-methoxyisoflavanone => Formononetin + H2O; rate law Michaelis-Menten; recombinant; pH 7.5, 30 °C; Km(2,7-Dihydroxy-4'-methoxyisoflavanone) 2.9e-05 M, concentration(2,7-Dihydroxy-4'-methoxyisoflavanone) 5e-06 to 0.0002 M, kcat/Km(2,7-Dihydroxy-4'-methoxyisoflavanone) 4.6e+04 M^-1 s^-1, kcat 1.6 s^-1, concentration(unknown compound) 0.00042 mg/ml
Glycyrrhiza echinata: 2-hydroxyisoflavanone dehydratase (EC 4.2.1.105).
  - 2,7-Dihydroxy-4'-methoxyisoflavanone => H2O + Formononetin; rate law Michaelis-Menten; recombinant; pH 7.5, 30 °C; concentration(unknown compound) 0.001 mg/ml, concentration(2,7-Dihydroxy-4'-methoxyisoflavanone) 5e-06 to 0.0002 M, Km(2,7-Dihydroxy-4'-methoxyisoflavanone) 5.8e-05 M, kcat 9.8 s^-1, kcat/Km(2,7-Dihydroxy-4'-methoxyisoflavanone) 1.7e+05 M^-1 s^-1